Curated chemical-gene interactions, Comparative Toxicogenomics Database
Organism: Homo sapiens

Effects on cell and tissue processes:
- [[Carbon Monoxide results in decreased xenobiotic catabolic process] which results in decreased metabolism of benz(a)anthracene] which results in decreased chemical synthesis of the compound, in Bone Marrow, Cells, Cultured (PMID 8620577)
- [[Piperonyl Butoxide results in decreased xenobiotic catabolic process] which results in decreased metabolism of benz(a)anthracene] which results in decreased chemical synthesis of the compound, in Bone Marrow, Cells, Cultured (PMID 8620577)

Compound: benzanthracene-5,6-dihydrodiol (MeSH C021625)
